phosphorus chloride
Musca domestica, Comparative Toxicogenomics Database, MeSH C043693

Phosphorus chloride results in decreased activity of protein:
- ACHE (PMID 12641435)
